Organism: Escherichia coli K-12 MG1655
Source: ECMDB

Proteins:
2-oxoglutarate dehydrogenase E1 component (sucA, b0726, P0AFG3); Aconitate hydratase 1 (acnA, b1276, P25516); Aconitate hydratase 2 (acnB, b0118, P36683); Citrate synthase (gltA, b0720, P0ABH7); Dihydrolipoyl dehydrogenase (lpdA, b0116, P0A9P0); Dihydrolipoyllysine-residue succinyltransferase component of 2-oxoglutarate dehydrogenase complex (sucB, b0727, P0AFG6); Fumarate hydratase class I, aerobic (fumA, b1612, P0AC33); Fumarate hydratase class I, anaerobic (fumB, b4122, P14407); Fumarate hydratase class II (fumC, b1611, P05042); Isocitrate dehydrogenase [NADP] (icd, b1136, P08200); Malate dehydrogenase (mdh, b3236, P61889); Malate:quinone oxidoreductase (mqo, b2210, P33940); Succinate dehydrogenase cytochrome b556 subunit (sdhC, b0721, P69054); Succinate dehydrogenase flavoprotein subunit (sdhA, b0723, P0AC41); Succinate dehydrogenase hydrophobic membrane anchor subunit (sdhD, b0722, P0AC44); Succinate dehydrogenase iron-sulfur subunit (sdhB, b0724, P07014); Succinyl-CoA ligase [ADP-forming] subunit alpha (sucD, b0729, P0AGE9); Succinyl-CoA ligase [ADP-forming] subunit beta (sucC, b0728, P0A836)

Metabolites:
ADP; Acetyl-CoA; Adenosine triphosphate; Carbon dioxide; Citric acid; Coenzyme A; D-threo-Isocitric acid; FAD; Fumaric acid; Hydrogen ion; Hydroquinone; L-Malic acid; NAD; NADH; NADP; NADPH; Oxalacetic acid; Oxoglutaric acid; Phosphate; Quinone; Succinic acid; Succinyl-CoA; Ubiquinol-3; Ubiquinone-3; Water; cis-Aconitic acid; ferroheme b

Reactions of these enzymes among the pathway's metabolites:
1. Oxoglutaric acid + NAD + Coenzyme A => NADH + Carbon dioxide + Succinyl-CoA; enzyme: 2-oxoglutarate dehydrogenase E1 component (sucA), Dihydrolipoyl dehydrogenase (lpdA), Dihydrolipoyllysine-residue succinyltransferase component of 2-oxoglutarate dehydrogenase complex (sucB)
2. Succinyl-CoA + Adenosine diphosphate + Phosphate + ADP => Adenosine triphosphate + Coenzyme A + Succinic acid; enzyme: Succinyl-CoA ligase [ADP-forming] subunit alpha (sucD), Succinyl-CoA ligase [ADP-forming] subunit beta (sucC)
3. Succinic acid + Ubiquinone-3 => Fumaric acid + Ubiquinol-3; enzyme: Succinate dehydrogenase cytochrome b556 subunit (sdhC), Succinate dehydrogenase flavoprotein subunit (sdhA), Succinate dehydrogenase hydrophobic membrane anchor subunit (sdhD), Succinate dehydrogenase iron-sulfur subunit (sdhB)
4. Fumaric acid + Water => L-Malic acid; enzyme: Fumarate hydratase class I, aerobic (fumA), Fumarate hydratase class I, anaerobic (fumB), Fumarate hydratase class II (fumC)
5. L-Malic acid => Fumaric acid + Water (PMID 22102590); enzyme: Fumarate hydratase class I, aerobic (fumA)
6. L-Malic acid + NAD => Oxalacetic acid + NADH (PMID 22102590); enzyme: Malate dehydrogenase (mdh)
7. Oxalacetic acid + Water + Acetyl-CoA => Citric acid + Coenzyme A + Hydrogen Ion; enzyme: Citrate synthase (gltA)
8. Citric acid <=> cis-Aconitic acid + Water (R01325; PMID 21988831); enzyme: Aconitate hydratase 1 (acnA), Aconitate hydratase 2 (acnB)
9. Water + cis-Aconitic acid <=> Citric acid; enzyme: Aconitate hydratase 1 (acnA), Aconitate hydratase 2 (acnB)
10. cis-Aconitic acid + Water => D-threo-Isocitric acid; enzyme: Aconitate hydratase 1 (acnA), Aconitate hydratase 2 (acnB)
11. D-threo-Isocitric acid + NADP => Carbon dioxide + NADPH + Oxoglutaric acid; enzyme: Isocitrate dehydrogenase [NADP] (icd)
12. L-Malic acid + Quinone => Oxalacetic acid + Hydroquinone; enzyme: Malate:quinone oxidoreductase (mqo)
13. Succinyl-CoA + Adenosine diphosphate + Phosphate => Adenosine triphosphate + Coenzyme A + Succinic acid; enzyme: Succinyl-CoA ligase [ADP-forming] subunit alpha (sucD), Succinyl-CoA ligase [ADP-forming] subunit beta (sucC)

Pathway: TCA cycle (ubiquinol-3) (PW001003)